A lipid-related gene of Saccharomyces cerevisiae S288c (LIPID MAPS Proteome Database).

EC Number: 3.2.1.6
Catalytic Activity: Endohydrolysis of (1->3)- or (1->4)-linkages in beta-D-glucans when the glucose residue whose reducing group is involved in the linkage to be hydrolyzed is itself substituted at C-3.
Similarity: Belongs to the glycosyl hydrolase 81 family. {ECO:0000305}.
Subcellular Location: Cytoplasm {ECO:0000269 PubMed:12455695}.
GO function: glucan endo-1,3-beta-D-glucosidase activity (IDA); glucan endo-1,3-beta-glucanase activity, C-3 substituted reducing group (IEA); glucan endo-1,4-beta-glucanase activity, C-3 substituted reducing group (IEA)
GO process: actin cytoskeleton organization (IDA); cell wall macromolecule catabolic process (IEA)
GO component: cytoplasm (IEA); intracellular (IDA)
Domains: Endo-1,3(4)-beta-glucanase

The entry described above is ACF2, Acf2p (Saccharomyces cerevisiae S288c).